fadD22 (p-hydroxybenzoic acid--AMP ligase FadD22, P9WQ61), Mycobacterium tuberculosis H37Rv

Lipid metabolism enzyme curated in SwissLipids (SLP:000001280). Curated reactions: 1.

- ATP + H+ + 4-hydroxybenzoate => diphosphate + 4-hydroxybenzoyl-AMP [RHEA:46693]